MNXR147661: D-Xylonate hydro-lyase

Reaction: L-lyxonate = 2-dehydro-3-deoxy-D-arabinonate + H2O
Mass and charge balanced.
Compounds:
- L-lyxonate (MNXM1364065; chebi:145753), C5H9O6, charge -1, SMILES O=C([O-])[C@H](O)[C@H](O)[C@@H](O)CO
- 2-dehydro-3-deoxy-D-arabinonate (MNXM727325; chebi:16699), C5H7O5, charge -1, SMILES O=C([O-])C(=O)C[C@H](O)CO
- H2O (WATER; mnx:WATER), H2O, charge 0, SMILES [H]O[H]
EC numbers: 4.2.1.82 (xylonate dehydratase)

The same reaction in each source database:
- ModelSEED rxn01753 (D-Xylonate hydro-lyase; R02429): D-Xylonate = H2O + 2-Dehydro-3-deoxy-D-xylonate
